HIF1A: innate immunity interactions
Curated in InnateDB. Organism: Homo sapiens.

- HIF1A physically associates with VASP promoter (physical association; VASP DNA). electrophoretic mobility supershift assay, epithelial cell, embryonic kidney cell line, PMID 22320863